MNXR184038: reaction in the MetaNetX namespace

Reaction: L-alanyl-SfmA + glycyl-SfmB + Acyl-[acyl-carrier protein] = 2 ACP + Acyl-alanylglycinyl-SfmB
Not balanced or not checked.
Compounds:
- L-alanyl-SfmA (MNXM1091425; seedM:cpd36668), C17H32N4O9PS*2, charge 1, SMILES [*][NH2+][C@@H](COP(=O)([O-])OCC(C)(C)[C@@H](O)C(=O)NCCC(=O)NCCSC(=O)[C@H](C)[NH3+])C([*])=O
- glycyl-SfmB (MNXM1091460; seedM:cpd37059), C16H30N4O9PS*2, charge 1, SMILES [*][NH2+][C@@H](COP(=O)([O-])OCC(C)(C)[C@@H](O)C(=O)NCCC(=O)NCCSC(=O)C[NH3+])C([*])=O
- Acyl-[acyl-carrier protein] (MNXM729096; seedM:cpd11628)
- ACP (MNXM740696; seedM:cpd11493)
- Acyl-alanylglycinyl-SfmB (MNXM744203; seedM:cpd36274), C20H33N5O11PS*3, charge 0, SMILES [*][NH2+][C@@H](COP(=O)([O-])OCC(C)(C)[C@@H](O)C(=O)NCCC(=O)NCCSC(=O)CNC(=O)[C@H](C)NC([*])=O)C([*])=O

The same reaction in each source database:
- ModelSEED rxn41412: Acyl-[acyl-carrier protein] + L-alanyl-SfmA + glycyl-SfmB = 2 H+ + 2 ACP + Acyl-alanylglycinyl-SfmB
